Pentose phosphate pathway in Klebsiella variicola (strain 342) (Klebsiella pneumoniae)

Class: Carbohydrate degradation

Sub-pathway: D-ribose 5-phosphate from D-ribulose 5-phosphate (non-oxidative stage)
Step 1 of 1: Ribose-5-phosphate isomerase A, gene rpiA (KPK_0750), UniProt B5XUC4, EC 5.3.1.6
  aldehydo-D-ribose 5-phosphate = D-ribulose 5-phosphate [RHEA:14657]
  Function: Catalyzes the reversible conversion of ribose-5-phosphate to ribulose 5-phosphate.
  Evidence for the pathway: by sequence model

Sub-pathway: D-ribulose 5-phosphate from D-glucose 6-phosphate (oxidative stage)
Step 2 of 3: 6-phosphogluconolactonase, gene pgl (KPK_3798), UniProt B5XZA0, EC 3.1.1.31
  6-phospho-D-glucono-1,5-lactone + H2O = 6-phospho-D-gluconate + H(+) [RHEA:12556]
  Evidence for the pathway: by sequence model
